nevaltophin A, nevaltophin B, nevaltophin C, nevaltophin D biosynthetic gene cluster from Xenorhabdus budapestensis (MIBiG BGC0001698)

Organism: Xenorhabdus budapestensis (NCBI taxon 290110)
Biosynthetic class: NRPS, Type I
Locus: KR871223.1
Annotation: completeness unknown, quality questionable, entry retired (Duplicate of BGC0001434).

Compounds
nevaltophin A
nevaltophin B
nevaltophin C
nevaltophin D: C22H31N3O3, 385.2365 Da; SMILES CCC(C)C(=O)C(=O)N(C)[C@@H](C(C)C)C(=O)NCCC1=CNC2=CC=CC=C21; database ids pubchem:132509319

Genes, in cluster order
ANG60379.1 (1169 aa, + strand): nonribosomal peptide synthetase BudA. predicted role: biosynthetic; domain order Condensation_LCL - AMP-binding - PCP
ANG60380.1 (1567 aa, + strand): nonribosomal peptide synthetase BudB. predicted role: biosynthetic; domain order Condensation_LCL - AMP-binding - nMT - PCP
ANG60381.1 (2003 aa, + strand): nonribosomal peptide synthetase BudC. predicted role: biosynthetic; domain order Condensation_LCL - AMP-binding - nMT - PCP - Condensation_LCL

References: PMID 28134534

See also: BGC0001434